cobaltous chloride
organism not stated, Comparative Toxicogenomics Database, MeSH C018021

Cobaltous chloride results in increased expression of mRNA:
- DDIT3, GFAP (PMID 23978538)
- HIF1A (PMID 15277511)
- PGK1 (PMID 23958427)

Cobaltous chloride results in increased expression of protein:
- DDIT3, GFAP (PMID 23978538)

Cobaltous chloride results in decreased ubiquitination of protein:
- HIF1A (PMID 15277511)

Cobaltous chloride results in increased expression of:
- HIF1A (PMID 16705796)

Cobaltous chloride results in decreased degradation of protein:
- IREB2 (PMID 12972033)

Cobaltous chloride results in decreased susceptibility to protein:
- NTS (PMID 12064480)

Interactions in context:
- [Cell-Penetrating Peptides binds to ARNT protein] inhibits the reaction [cobaltous chloride results in increased activity of HIF1A protein] (PMID 23454269)
- epigallocatechin gallate inhibits the reaction [cobaltous chloride results in increased expression of DDIT3 protein] (PMID 23978538)
- Sirolimus inhibits the reaction [cobaltous chloride results in increased expression of DDIT3 protein] (PMID 23978538)
- cobaltous chloride inhibits the reaction [NTS protein results in increased phosphorylation of PPP1R1B protein] (PMID 12064480)
- SERPINA3K protein inhibits the reaction [cobaltous chloride results in decreased expression of OCLN protein] (PMID 19324842)
- SERPINA3K protein inhibits the reaction [cobaltous chloride results in increased abundance of Reactive Oxygen Species] (PMID 19324842)
- Resveratrol inhibits the reaction [[TGFB1 protein co-treated with cobaltous chloride] results in increased expression of VEGFA mRNA] (PMID 24729934)
- Resveratrol inhibits the reaction [[TGFB1 protein co-treated with cobaltous chloride] results in increased secretion of VEGFA protein] (PMID 24729934)
- [TGFB1 protein co-treated with cobaltous chloride] results in increased expression of VEGFA mRNA (PMID 24729934)
- [TGFB1 protein co-treated with cobaltous chloride] results in increased secretion of VEGFA protein (PMID 24729934)

Effects on cell and tissue processes:
- cobaltous chloride results in decreased cell population proliferation (PMID 23978538)
- epigallocatechin gallate inhibits the reaction [cobaltous chloride results in decreased cell population proliferation] (PMID 23978538)
- Sirolimus inhibits the reaction [cobaltous chloride results in decreased cell population proliferation] (PMID 23978538)
- Resveratrol inhibits the reaction [[TGFB1 protein co-treated with cobaltous chloride] affects positive regulation of vascular endothelial growth factor production], in Retinal Pigment Epithelium, Epithelial Cells, Cells, Cultured (PMID 24729934)
- [TGFB1 protein co-treated with cobaltous chloride] affects positive regulation of vascular endothelial growth factor production, in Retinal Pigment Epithelium, Epithelial Cells, Cells, Cultured (PMID 24729934)
